# CCNK
Organism: Homo sapiens
Modification: phosphorylation
Protein name: Cyclin-K

Substrates and sites (the sources may list a subunit or partner of the modifying enzyme):
- EIF4B: Ser422 [SIGNOR; PMID 36882522]
- EIF4EBP1: Thr46 [SIGNOR; PMID 36882522]
- PAK2: Thr134 [PhosphoSite, REACH, SIGNOR; PMID 32483448]; Thr169 [PhosphoSite, REACH, SIGNOR; PMID 32483448]
- POLR2A: Ser1616 [PhosphoSite, SIGNOR; PMID 32917631]; Ser1623 [SIGNOR; PMID 32917631]; Ser1644 [SIGNOR; PMID 32917631]; Ser1651 [SIGNOR; PMID 32917631]; Ser1665 [SIGNOR; PMID 32917631]; Ser1672 [SIGNOR; PMID 32917631]; Ser1693 [SIGNOR; PMID 32917631]; Ser1714 [SIGNOR; PMID 32917631]; Ser1721 [SIGNOR; PMID 32917631]; Ser1735 [SIGNOR; PMID 32917631]; Ser1763 [SIGNOR; PMID 32917631]; Ser1784 [SIGNOR; PMID 32917631]; Ser1861 [SIGNOR; PMID 32917631]; Ser1868 [SIGNOR; PMID 32917631]; Ser1875 [SIGNOR; PMID 32917631]; Ser1878 [SIGNOR; PMID 32917631]; Ser1882 [SIGNOR; PMID 22012619, 32917631]; Ser1889 [SIGNOR; PMID 32917631]; Ser1896 [SIGNOR; PMID 32917631]; Ser1910 [SIGNOR; PMID 32917631]; Ser1917 [SIGNOR; PMID 22012619, 32917631]; Ser1924 [SIGNOR; PMID 32917631]; Ser1931 [SIGNOR; PMID 32917631]; Ser1941 [SIGNOR; PMID 22012619, 32917631]; Ser1948 [SIGNOR; PMID 32917631]